KdgR regulon
Mannheimia succiniciproducens MBEL55E, RegPrecise 3

Biological process: Pectin and polygalacturonate utlization
Effector: 2-keto-3-deoxygluconate
Regulator family: IclR
Regulator locus tag: MS0562
Regulog: KdgR - Pasteurellales
Regulator type: Transcription factor
Regulation mode: repressor
Size: 13 genes in 6 operons
Method: comparative genomics reconstruction; positions are relative to the first gene's start codon

Regulated operons:
Operon pelX
  Sites: TAATAAAATAAAACATTATTT at -124 (score 4.8); AAATAAAACATTATTTCAAAT at -119 (score 6.1)
  pelX (MS1742): Exopolygalacturonate lyase (EC 4.2.2.9)
Operon oglP-oglQ-oglM
  Site: AATTAAAATAATGTTTTATTT at -155 (score 6.1)
  oglP (MS0698): predicted oligogalacturonate TRAP transporter, substrate-binding subunit
  oglQ (MS0697): predicted oligogalacturonate TRAP transporter, small transmembrane subunit
  oglM (MS0696): predicted oligogalacturonate TRAP transporter, large transmembrane subunit
Operon togX-ogl
  Site: AAATAAAACAATGTTTTAAAT at -99 (score 6.1)
  togX (MS1741): predicted oligogalacturonate transporter
  ogl (MS1740): Oligogalacturonate lyase (EC 4.2.2.6)
Operon oglO
  Sites: ATTAAAAATAAAATTTTAGAA at -208 (score 5.1); TTTTAAAATATTGTTTTATTT at -170 (score 5.9); ATTTGACATAGTGTTTCAATT at -107 (score 5.3)
  oglO (MS0561): predicted oligogalacturonate-specific outer membrane porin
Operon kdgR
  Site: ATATAAAACATAATTTCATTT at -126 (score 5.9)
  kdgR (MS0562): 2-keto-3-deoxygluconate regulator, IclR family
Operon kduD-spiX-kdgK-eda-kdgF
  Site: AAATGAAATTATGTTTTATAT at -88 (score 5.9)
  kduD (MS0563): 2-deoxy-D-gluconate 3-dehydrogenase (EC 1.1.1.125)
  spiX (MS0564): predicted 4-deoxy-L-threo-5-hexosulose-uronate ketol-isomerase (EC 5.3.1.17)
  kdgK (MS0565): 2-dehydro-3-deoxygluconate kinase (EC 2.7.1.45)
  eda (MS0566): 2-dehydro-3-deoxyphosphogluconate aldolase (EC 4.1.2.14)
  kdgF (MS0567): Pectin degradation protein
